UMP biosynthesis via de novo pathway in Aliivibrio salmonicida (strain LFI1238) (Vibrio salmonicida (strain LFI1238))

Class: Pyrimidine metabolism

Sub-pathway: (S)-dihydroorotate from bicarbonate
Step 2 of 3: Aspartate carbamoyltransferase catalytic subunit, gene pyrB (VSAL_I0519), UniProt B6EMS5, EC 2.1.3.2
  carbamoyl phosphate + L-aspartate = N-carbamoyl-L-aspartate + phosphate + H(+) [RHEA:20013]
  Function: Catalyzes the condensation of carbamoyl phosphate and aspartate to form carbamoyl aspartate and inorganic phosphate, the committed step in the de novo pyrimidine nucleotide biosynthesis pathway.
  Evidence for the pathway: by sequence model
Step 3 of 3: Dihydroorotase, gene pyrC (VSAL_II0468), UniProt B6ER91, EC 3.5.2.3
  (S)-dihydroorotate + H2O = N-carbamoyl-L-aspartate + H(+) [RHEA:24296]
  Cofactors: Zn(2+)
  Evidence for the pathway: by sequence model

Sub-pathway: orotate from (S)-dihydroorotate (quinone route)
Step 1 of 1: Dihydroorotate dehydrogenase (quinone), gene pyrD (VSAL_I1549), UniProt B6ELD1, EC 1.3.5.2
  (S)-dihydroorotate + a quinone = orotate + a quinol [RHEA:30187]
  Cofactors: FMN
  Location: Cell membrane; Peripheral membrane protein
  Evidence for the pathway: by sequence model

Sub-pathway: UMP from orotate
Step 2 of 2: Orotidine 5'-phosphate decarboxylase, gene pyrF (VSAL_I2225), UniProt B6EIY4, EC 4.1.1.23
  orotidine 5'-phosphate + H(+) = UMP + CO2 [RHEA:11596]
  Function: Catalyzes the decarboxylation of orotidine 5'-monophosphate (OMP) to uridine 5'-monophosphate (UMP).
  Evidence for the pathway: by sequence model
